OPN1LW (opsin 1 (cone pigments), long-wave-sensitive)
Signalling relations curated in SPIKE. Organism: Homo sapiens.

Member of: Rhodopsin-alpha (family)